Myo18b (MGI:MGI:1921626)
GO-CAM causal activity model. Organism: Mus musculus.

Annotated activities:
- Myo18b has no recorded molecular function [GO_REF:0000015]
- Myo18b acts causally upstream of or within cardiac muscle cell development (occurs in heart) [PMID 18761673]
- Myo18b acts causally upstream of or within vasculogenesis (occurs in heart) [PMID 18761673]
- Myo18b acts causally upstream of or within in utero embryonic development [PMID 18761673]
Other statements:
- Myo18b (located in Z disc (part of striated muscle tissue)) [PMID 18761673]
- Myo18b (part of filamentous actin) [PMID 18761673]